CIML D biosynthetic gene cluster (FunBGCs FBGC00577)

Organism: Colletotrichum incanum MAFF 238704
Core enzymes: HR-PKS

Genes, in cluster order
- cimlD (CI238_12749; KZL86693.1): cytochrome P450 monooxygenase CimlD
- cimlC (FAA01290.1): GPI ethanolamine phosphate transferase CimlC
- cimlB (CI238_12751; KZL86692.1): thioesterase CimlB
- cimlA (CI238_12752; KZL86691.1): polyketide synthase CimlA

References: PMID 32663020, doi:10.1021/acs.orglett.0c01975